# RNA_degradation
Type: phenotype
Organism: Homo sapiens
Identifier: SIGNOR-PH238

Curated causal relations that act on it:
- RNase H2 complex (complex: RNASEH2C, RNASEH2B, RNASEH2A) up-regulates RNA_degradation (phenotype) (indirect).
  Evidence (PMID 21245041; Homo sapiens): RNA/DNA hybrids form during many key cellular processes including DNA replication (1), transcription (2) and telomere elongation (3). Ribonuclease H (RNase H) endonucleases degrade the RNA strand of such RNA/DNA hybrids and therefore have a central importance in cellular physiology.